MNXR164305: reaction in the MetaNetX namespace

Reaction: CDP-L-ribitol + a 3-O-[Rbo5P-3-betaGalNAc-(1->3)-betaGlucNAc-(1->4)-(P6)-O-alphaMan]-Ser/Thr-[protein] = CMP + H(+) + a 3-O-[Rib-ol-P-Rib-ol-P-3-beta-D-GalNAc-(1->3)-beta-D-GlcNAc-(1->4)-O-6-P-alpha-D-Man]-Ser/Thr-[protein]
Mass and charge balanced.
Compounds:
- CDP-L-ribitol (MNXM1092685; chebi:57608), C14H23N3O15P2, charge -2, SMILES NC1=NC(=O)N([C@@H]2O[C@H](COP(=O)([O-])OP(=O)([O-])OC[C@@H](O)[C@@H](O)[C@@H](O)CO)[C@@H](O)[C@H]2O)C=C1
- a 3-O-[Rbo5P-3-betaGalNAc-(1->3)-betaGlucNAc-(1->4)-(P6)-O-alphaMan]-Ser/Thr-[protein] (MNXM744038; metacycM:Rbo5P-bGalNAc-13-bGlucNAc-14-Man6P-R), C30H49N3O27P2*3, charge -3, SMILES [*]N[C@H](C([*])=O)[C@H]([*])O[C@H]1O[C@H](COP(=O)([O-])[O-])[C@@H](O[C@@H]2O[C@H](CO)[C@@H](O)[C@H](O[C@@H]3O[C@H](CO)[C@H](O)[C@H](OP(=O)([O-])OC[C@@H](O)[C@@H](O)[C@@H](O)CO)[C@H]3NC(C)=O)[C@H]2NC(C)=O)[C@H](O)[C@@H]1O
- CMP (MNXM1103302; chebi:60377), C9H12N3O8P, charge -2, SMILES NC1=NC(=O)N([C@@H]2O[C@H](COP(=O)([O-])[O-])[C@@H](O)[C@H]2O)C=C1
- H(+) (MNXM1; mnx:PROTON), H, charge 1, SMILES [H+]
- a 3-O-[Rib-ol-P-Rib-ol-P-3-beta-D-GalNAc-(1->3)-beta-D-GlcNAc-(1->4)-O-6-P-alpha-D-Man]-Ser/Thr-[protein] (MNXM744037; metacycM:Rbo5P-Rbo5P-GalNAc-GlucNAc-Man6P-R), C35H59N3O34P3*3, charge -4, SMILES [*]N[C@H](C([*])=O)[C@H]([*])O[C@H]1O[C@H](COP(=O)([O-])[O-])[C@@H](O[C@@H]2O[C@H](CO)[C@@H](O)[C@H](O[C@@H]3O[C@H](CO)[C@H](O)[C@H](OP(=O)([O-])OC[C@@H](O)[C@@H](O)[C@@H](O)COP(=O)([O-])OC[C@@H](O)[C@@H](O)[C@@H](O)CO)[C@H]3NC(C)=O)[C@H]2NC(C)=O)[C@H](O)[C@@H]1O
EC numbers: 2.7.8

The same reaction in each source database:
- MetaCyc RXN-19401: CDP-ribitol + a 3-O-[Rbo5P-3-betaGalNAc-(1->3)-betaGlucNAc-(1->4)-(P6)-O-alphaMan]-Ser/Thr-[protein] => CMP + a 3-O-[Rib-ol-P-Rib-ol-P-3-beta-D-GalNAc-(1->3)-beta-D-GlcNAc-(1->4)-O-6-P-alpha-D-Man]-Ser/Thr-[protein] + H+
